benzydamine N-oxide
Homo sapiens, Comparative Toxicogenomics Database, MeSH C048872

Interactions in context:
- [FMO2 protein results in increased oxidation of Benzydamine] which results in increased chemical synthesis of benzydamine N-oxide (PMID 26062974)
